# gamma-humulene synthase
EC 4.2.3.56
Class: Lyases > Carbon-oxygen lyases > Acting on phosphates
Systematic name: (2E,6E)-farnesyl-diphosphate diphosphate-lyase (gamma-humulene-forming)
Also called: humulene cyclase

Reaction
* (2E,6E)-farnesyl diphosphate = gamma-humulene + diphosphate

Reactions in KEGG
* trans,trans-Farnesyl diphosphate <=> gamma-Humulene + Diphosphate (R08540)

Substrates
* (2E,6E)-farnesyl diphosphate

Products
* gamma-humulene; diphosphate

Pathways
* Sesquiterpenoid and triterpenoid biosynthesis (map00909)
* Biosynthesis of secondary metabolites (map01110)

Orthologs
* gamma-humulene synthase (AG5, K14186)

History
* EC 4.2.3.56 created 2011

References
* Steele CL et al. Sesquiterpene synthases from grand fir (Abies grandis). Comparison of constitutive and wound-induced activities, and cDNA isolation, characterization, and bacterial expression of delta-selinene synthase and gamma-humulene synthase. J Biol Chem 273:2078-89 (1998) PMID:9442047
* Little DB and Croteau RB. Alteration of product formation by directed mutagenesis and truncation of the multiple-product sesquiterpene synthases delta-selinene synthase and gamma-humulene synthase. Arch Biochem Biophys 402:120-35 (2002) PMID:12051690
